# MIT1 regulon

Organism: Saccharomyces cerevisiae S288c
Source: YEASTRACT+
Targets: 1 genes: 0 with DNA binding evidence, 1 with expression evidence, 0 with both
Sign: positive means that the factor raises the gene's expression

Northern blot - wt vs TF mutant (indirect evidence; Scherz 2014, PMID 25009170). Strain S288c. Condition: DELTAmit1 grown for 96 hr in square 120-mm · 120-mm Petri dishes in Synthetic complete (SC) media and amino acids: adenine sulfate 20 mg/liter; uracil 38 mg/liter; Lhistidine 38 mg/liter; L-arginine 38 mg/liter; L-tryptophan 38 mg/liter; L-methoinine 38 mg/liter; L-tyrosine 15 mg/liter; L-leucine 57 mg/liter;L-isoleucine 57 mg/liter; L-lysine 57 mg/liter; L-phenylalanine 48 mg/liter; L-valine 57 mg. Genes positively regulated (1):
FLO11

Systematic name: YEL007W
Product: Mit1p
